# GntR regulon

Organism: Vibrio salmonicida LFI1238
Source: RegPrecise 3
Regulator type: Transcription factor
Regulation mode: repressor
Size: 5 genes in 3 operons
Method: comparative genomics reconstruction; positions are relative to the first gene's start codon

Regulated operons:
- gntR. Site: ACTTGTTACAAGTAACATTG at -32 (score 5.3). Genes: gntR (VSAL_II0668): Gluconate utilization transcriptional regulator GntR, LacI family.
- gntU-eda. Sites: TTAAGTTACGGGTAACATGT at -87 (score 6.1); ACATGTTACCCGTAACTCTT at -73 (score 5.7). Genes: gntU (VSAL_II0665): Low-affinity gluconate transporter; eda (VSAL_II0664): 2-keto-3-deoxygluconate 6-phosphate aldolase (EC 4.1.2.14).
- gntK-edd. Sites: AAGAGTTACGGGTAACATGT at -106 (score 5.7); ACATGTTACCCGTAACTTAA at -92 (score 6.1). Genes: gntK (VSAL_II0666): Thermoresistant gluconokinase (EC 2.7.1.12); edd (VSAL_II0667): 6-phosphogluconate dehydratase (EC 4.2.1.12).

Biological process: Gluconate utilization
Effector: Gluconate
Regulator family: LacI
Regulator locus tag: VSAL_II0668
Regulog: GntR - Vibrionales
